MNXR149081: Decanoyl-[acyl-carrier protein]:malonyl-[acyl-carrier-protein] C-acyltransferase (decarboxylating)

Reaction: CO2 (MNXM13) + 3-oxododecanoyl-acp (MNXM728599) + ACP (MNXM740696) = Decanoyl-ACP (MNXM728618) + Malonyl-acyl-carrierprotein- (MNXM731940)
Not balanced or not checked.
EC numbers: 2.3.1.179 (beta-ketoacyl-[acyl-carrier-protein] synthase II); 2.3.1.180 (beta-ketoacyl-[acyl-carrier-protein] synthase III); 2.3.1.41 (beta-ketoacyl-[acyl-carrier-protein] synthase I); 2.3.1.85 (fatty-acid synthase system); 2.3.1.86 (fatty-acyl-CoA synthase system)

The same reaction in each source database:
- ModelSEED rxn05348 (Decanoyl-[acyl-carrier protein]:malonyl-[acyl-carrier-protein] C-acyltransferase (decarboxylating); 3-oxo-dodecanoyl-[acyl-carrier protein] synthase; 3-oxoacyl-[acyl-carrier-protein] synthase; 3-oxoacyl-[acyl-carrier-protein] synthase (n-C12:0); 3-oxoacyl-[acyl-carrier-protein] synthase III, beta-ketoacyl-ACP synthase III / 3-ketoacyl-acyl carrier protein synthase III (KAS III); 3-oxoacyl-[acyl-carrier-protein] synthase homolog; 3oxoacyl-acp synthase (c12:0); C-acyltransferase (decarboxylating); Decanoyl-[acyl-carrier protein]:malonyl-[acyl-carrier-protein]; R04963): Decanoyl-ACP + Malonyl-acyl-carrierprotein- = CO2 + 3-oxododecanoyl-acp + ACP
- ModelSEED rxn25644 (3-oxo-dodecanoyl-[acyl-carrier protein] synthase; 3-oxoacyl-[acyl-carrier-protein] synthase; 3-oxoacyl-[acyl-carrier-protein] synthase (n-C12:0); 3-oxoacyl-[acyl-carrier-protein] synthase III, beta-ketoacyl-ACP synthase III / 3-ketoacyl-acyl carrier protein synthase III (KAS III); 3-oxoacyl-[acyl-carrier-protein] synthase homolog; 3oxoacyl-acp synthase (c12:0); C-acyltransferase (decarboxylating); Decanoyl-[acyl-carrier protein]:malonyl-[acyl-carrier-protein]; Decanoyl-[acyl-carrier protein]:malonyl-[acyl-carrier-protein] C-acyltransferase (decarboxylating); RXN-9531.m): Decanoyl-ACP + Malonyl-acyl-carrierprotein- = CO2 + 3-oxododecanoyl-acp + ACP
- ModelSEED rxn31273 (3-oxoacyl-[acyl-carrier-protein] synthase III, chloroplast / beta-ketoacyl-ACP synthase III / 3-ketoacyl-acyl carrier protein synthase III (KAS III); 3-oxo-dodecanoyl-[acyl-carrier protein] synthase; 3-oxoacyl-[acyl-carrier-protein] synthase; 3-oxoacyl-[acyl-carrier-protein] synthase (n-C12:0); 3-oxoacyl-[acyl-carrier-protein] synthase III, beta-ketoacyl-ACP synthase III / 3-ketoacyl-acyl carrier protein synthase III (KAS III); 3-oxoacyl-[acyl-carrier-protein] synthase homolog; 3oxoacyl-acp synthase (c12:0); C-acyltransferase (decarboxylating); Decanoyl-[acyl-carrier protein]:malonyl-[acyl-carrier-protein]; Decanoyl-[acyl-carrier protein]:malonyl-[acyl-carrier-protein] C-acyltransferase (decarboxylating); R_R04963_p): Decanoyl-ACP + Malonyl-acyl-carrierprotein- = CO2 + 3-oxododecanoyl-acp + ACP
- ModelSEED rxn38487 (3-oxo-dodecanoyl-[acyl-carrier protein] synthase; 3-oxoacyl-[acyl-carrier-protein] synthase; 3-oxoacyl-[acyl-carrier-protein] synthase (n-C12:0); 3-oxoacyl-[acyl-carrier-protein] synthase III, beta-ketoacyl-ACP synthase III / 3-ketoacyl-acyl carrier protein synthase III (KAS III); 3-oxoacyl-[acyl-carrier-protein] synthase homolog; 3oxoacyl-acp synthase (c12:0); C-acyltransferase (decarboxylating); Decanoyl-[acyl-carrier protein]:malonyl-[acyl-carrier-protein]; Decanoyl-[acyl-carrier protein]:malonyl-[acyl-carrier-protein] C-acyltransferase (decarboxylating); RXN-9531.e): Decanoyl-ACP + Malonyl-acyl-carrierprotein- = CO2 + 3-oxododecanoyl-acp + ACP
